MNXR146241: L-ribulokinase (L-ribulose)

Reaction: ATP (MNXM3) + L-Ribulose (MNXM735691) = ADP (MNXM40333) + L-ribulose 5-phosphate (MNXM901)
Not balanced or not checked.
Compounds:
- ATP (MNXM3; chebi:30616), C10H12N5O13P3, charge -4, SMILES NC1=NC=NC2=C1N=CN2[C@@H]1O[C@H](COP(=O)([O-])OP(=O)([O-])OP(=O)([O-])[O-])[C@@H](O)[C@H]1O
- L-Ribulose (MNXM735691; biggM:rbl__L)
- ADP (MNXM40333; chebi:456216), C10H12N5O10P2, charge -3, SMILES NC1=NC=NC2=C1N=CN2[C@@H]1O[C@H](COP(=O)([O-])OP(=O)([O-])[O-])[C@@H](O)[C@H]1O
- L-ribulose 5-phosphate (MNXM901; chebi:58226), C5H9O8P, charge -2, SMILES O=C(CO)[C@@H](O)[C@@H](O)COP(=O)([O-])[O-]
EC numbers: 2.7.1.16 (ribulokinase)

The same reaction in each source database:
- BiGG RBK_L1 (L-ribulokinase (L-ribulose)): ADP C10H12N5O10P2 + H+ + L-Ribulose 5-phosphate = ATP C10H12N5O13P3 + L-Ribulose
- BiGG RBLKg (L-ribulokinase (L-ribulose)): ADP C10H12N5O10P2 + H+ + L-Ribulose 5-phosphate = ATP C10H12N5O13P3 + L-Ribulose
